A pathway in Homo sapiens.

Interactions (the order is not curated; it follows the arrows of the diagram):
1. KE1417: NFE2/Nrf2 repression -- [NRF2 pathway]
2. KE1417: NFE2/Nrf2 repression -- [NRF2-ARE regulation]
3. KE1417: NFE2/Nrf2 repression leads to KE2421: Inhibition, Intestinal FXR
4. KE2421: Inhibition, Intestinal FXR leads to KE2423: Hepatic SHP, decreased
5. KE2423: Hepatic SHP, decreased leads to KE1421: Activated, LXR
6. KE1421: Activated, LXR -- [Liver X receptor pathway]
7. KE1421: Activated, LXR leads to KE1422: Reduced, PPARalpha
8. KE1422: Reduced, PPARalpha -- [PPAR-alpha pathway]
9. KE1422: Reduced, PPARalpha -- [PPAR signaling]
10. KE1422: Reduced, PPARalpha leads to KE1423: Reduced, HSD17B4 activity
11. KE1423: Reduced, HSD17B4 activity leads to KE1424: Reduced, fatty acid beta oxidation
12. KE1424: Reduced, fatty acid beta oxidation -- [Fatty acid beta-oxidation]
13. KE1424: Reduced, fatty acid beta oxidation leads to KE459: Increase, Liver steatosis
14. KE459: Increase, Liver steatosis -- [Fatty acid beta-oxidation]
15. KE459: Increase, Liver steatosis -- [Lipid metabolism pathway]
16. KE459: Increase, Liver steatosis -- [Fatty acid transporters]
17. KE459: Increase, Liver steatosis -- [Fatty acid and lipoprotein transport in hepatocytes]

Pathway name: NFE2/Nrf2 repression to steatosis
Organism: Homo sapiens. WikiPathways WP5686.
Classified as: liver disease pathway

Molecular Adverse Outcome Pathway for AOP 232, "NFE2/Nrf2 repression to steatosis". Key Event nodes and the relationships between them are from AOP-Wiki RDF 97191db (2026-08-01); the green pathway nodes are the molecular pathways mapped to each Key Event and approved in the molAOP Builder (snapshot 2026-08-13).

Linked pathways: Fatty acid beta-oxidation; PPAR-alpha pathway; PPAR signaling; Liver X receptor pathway; Fatty acid and lipoprotein transport in hepatocytes; NRF2-ARE regulation; Lipid metabolism pathway; NRF2 pathway; Fatty acid transporters
Notes on components:
- [Fatty acid beta-oxidation]: molAOP Builder mapping: medium confidence, undefined connection; assessment relationship=None, basis=None, specificity=None, coverage=None; approved 2026-04-12T16:58:52.473186
- [PPAR-alpha pathway]: molAOP Builder mapping: high confidence, causative connection; assessment relationship=causative, basis=known, specificity=specific, coverage=complete; approved 2026-07-29T16:47:14.259794
- [PPAR signaling]: molAOP Builder mapping: high confidence, causative connection; assessment relationship=causative, basis=known, specificity=includes, coverage=keysteps; approved 2026-07-29T16:47:12.818060
- [Liver X receptor pathway]: molAOP Builder mapping: high confidence, causative connection; assessment relationship=causative, basis=known, specificity=specific, coverage=complete; approved 2026-07-29T16:47:16.200327
- [Fatty acid and lipoprotein transport in hepatocytes]: molAOP Builder mapping: medium confidence, causative connection; assessment relationship=causative, basis=likely, specificity=includes, coverage=keysteps; approved 2026-07-29T16:50:50.246329
- [NRF2-ARE regulation]: molAOP Builder mapping: high confidence, causative connection; assessment relationship=causative, basis=known, specificity=specific, coverage=complete; approved 2026-07-29T16:47:18.469001
- [Lipid metabolism pathway]: molAOP Builder mapping: high confidence, other connection; assessment relationship=None, basis=None, specificity=None, coverage=None; approved 2026-04-12T16:58:26.778742
- [NRF2 pathway]: molAOP Builder mapping: high confidence, causative connection; assessment relationship=causative, basis=known, specificity=specific, coverage=keysteps; approved 2026-07-29T16:47:19.775071
- [Fatty acid transporters]: molAOP Builder mapping: medium confidence, undefined connection; assessment relationship=None, basis=None, specificity=None, coverage=None; approved 2026-04-12T16:58:33.573911
- [Fatty acid beta-oxidation]: molAOP Builder mapping: high confidence, causative connection; assessment relationship=causative, basis=known, specificity=specific, coverage=complete; approved 2026-07-29T16:47:10.799898
References:
- Martens M et al. (2022) Providing Adverse Outcome Pathways from the AOP-Wiki in a Semantic Web Format to Increase Usability and Accessibility of the Content Appl In Vitro Toxicol. PMID 35388368
- Martens M et al. (2018) Introducing WikiPathways as a Data-Source to Support Adverse Outcome Pathways for Regulatory Risk Assessment of Chemicals and Nanomaterials Front Genet. PMID 30622555